MNXR149035: CMP-2-aminoethylphosphonate:1,2-diacylglycerol ethanolaminephosphotransferase

Reaction: CMP + H(+) + Diacylglyceryl-2-aminoethylphosphonate = CMP-(2-aminoethyl)phosphonate + 1,2-Diacyl-sn-glycerol
Mass and charge balanced.
EC numbers: 2.7.8.1 (ethanolaminephosphotransferase)

The same reaction in each source database:
- ModelSEED rxn06811 (CMP-2-aminoethylphosphonate:1,2-diacylglycerol ethanolaminephosphotransferase; CMP-2-aminoethylphosphonate:1,2-diacylglycerol; R04920): CMPciliatine + 1,2-Diacyl-sn-glycerol = CMP + H+ + Diacylglyceryl-2-aminoethylphosphonate
